Identification of Novel miRNAs, Targeting Genes, Signaling Pathway, and the Small Molecule for Overcoming Oxaliplatin Resistance of Metastatic Colorectal Cancer
Identification of Novel miRNAs, Targeting Genes, Signaling Pathway, and the Small Molecule for Overcoming Oxaliplatin Resistance of Metastatic Colorectal Cancer. Md Misbah, et al. Biomed Res Int. 2022;2022:3825760. PMC9526582, F13

Schematic diagram.

Possible Homo sapiens genes, matched automatically to the figure's text: PCK1, CD36, MIR636
